Automatic matches of the figure's words to Homo sapiens gene names (unchecked): PPIA, NHERF1, PPL

Caption: Proposed mechanism utilized by HDACi to inhibit osteoblast-mediated protection of AML cells. In an osteoblast undergoing differentiation (cell on left), Nherf1 is expressed at low levels and binds to PP1α to induce dephosphorylation of TAZ, which leads to the limited amount of TAZ nuclear localization required for the necessary gene transcription for osteoblast differentiation. In this scenario, the AML cells are protected from SDF-1 and proliferating. Because HDACi affect many genes globally, it is possible that multiple mechanisms contribute to the HDACi-modulated osteoblast-mediated inhibition of SDF-1-induced leukemia cell apoptosis. In the mechanism studied in detail here, HDACi-mediated increased expression of Nherf1 in differentiating osteoblasts (cell on right) leads to more Nherf1 binding PP1α, which enhances PP1α dephosphorylation of TAZ and increases TAZ nuclear localization. Higher levels of nuclear-localized TAZ alters gene transcription within osteoblasts such that the osteoblasts no longer protect the AML cells and the AML cells die in response to SDF-1 or other chemotherapeutics if present.
Paper: Histone Deacetylase Inhibitors Target the Leukemic Microenvironment by Enhancing a Nherf1-Protein Phosphatase 1α-TAZ Signaling Pathway in Osteoblasts. Kimberly N. Kremer, et al. J Biol Chem. 2015 Dec 4;290(49):29478-29492. PMC4705949, F10
Pathway figure: Proposed mechanism utilized by HDACi to inhibit osteoblast-mediated protection of AML cells
